Possible Homo sapiens genes, matched automatically to the figure's text: FAS, RAF1, BAD, APAF1, BID, PTEN, ATM, BAX, ATR

Caption: The involvement of HIV proteins in intrinsic apoptotic pathways: The viral proteins are marked in yellow. Bcl-2 is a central molecule in these mitochondrial-mediated cell death pathways. This protein is a target of Tat, Nef and HIV protease. Depending on the pathway activated the virus either shifts the balance of pro-apoptotic Bcl-2 family proteins to anti-apoptotic counterparts or vice versa. HIV proteins also affect the activation of caspases, and control their inhibitors as well, thereby, influencing the p53 signaling pathway.
Paper: Human Immunodeficiency Virus-1 (HIV-1)-Mediated Apoptosis: New Therapeutic Targets. Zukile Mbita, et al. Viruses. 2014 Aug;6(8):3181-3227. PMC4147692, F1
Pathway figure: Involvement of HIV proteins in intrinsic apoptotic pathways: The viral proteins are marked in yellow
